Pathway: farnesyl diphosphate biosynthesis
Organism: African swine fever virus (strain Badajoz 1971 Vero-adapted) (Ba71V) (ASFV)

Class: Isoprenoid biosynthesis

Sub-pathway: farnesyl diphosphate from geranyl diphosphate and isopentenyl diphosphate
Step 1 of 1: Trans-prenyltransferase, gene Ba71V-074, UniProt Q65164, EC 2.5.1.-, 2.5.1.1, 2.5.1.29, 2.5.1.10
  isopentenyl diphosphate + dimethylallyl diphosphate = (2E)-geranyl diphosphate + diphosphate [RHEA:22408]
  isopentenyl diphosphate + (2E)-geranyl diphosphate = (2E,6E)-farnesyl diphosphate + diphosphate [RHEA:19361]
  isopentenyl diphosphate + (2E,6E)-farnesyl diphosphate = (2E,6E,10E)-geranylgeranyl diphosphate + diphosphate [RHEA:17653]
  isopentenyl diphosphate + (2E,6E,10E)-geranylgeranyl diphosphate = (2E,6E,10E,14E)-geranylfarnesyl diphosphate + diphosphate [RHEA:25694]
  Cofactors: Mg(2+)
  Location: Host endoplasmic reticulum. Host membrane; Single-pass membrane protein
